Organism: Flammulina velutipes KACC42780

Genes, in cluster order
- fla3: terpene synthase Fla3

References: PMID 38606577

The cluster makes alpha-cadinol (FunBGCs FBGC00716).